Organism: Homo sapiens
Source: HGNC, mainclass

Members (5):
- BAIAP3, UNC13A, UNC13B, UNC13C, UNC13D

Category: UNC13 homologs